Relations of Homo sapiens SLC6A15 in Comparative Toxicogenomics Database, through Pathway Commons
This database curates links between chemicals and genes. Its gene-to-gene pairs are inferred by rule, often only because both genes are linked to the same chemical, so the cited papers may not show a direct effect.

SLC6A15 has its expression controlled by NOG [PMID 27188386].
SLC6A15 is affected by (+)-catechin [PMID 24763279]; 17beta-estradiol [PMID 36828454]; 2-palmitoylglycerol [PMID 37199045]; FR900359 [PMID 37730182]; Licochalcone B [PMID 33647349]; N-methyl-4-phenylpyridinium [PMID 24810058]; aflatoxin B1 [PMID 27153756]; aldehyde [PMID 25014914]; all-trans-retinoic acid [PMID 23724009]; aristolochic acid A [PMID 33212167]; benzo[a]pyrene [PMID 27901495]; bisphenol A [PMID 20678512, 25181051, 27685785, 28505145, 29275510, 31129395 and 2 more]; butanal [PMID 26079696]; cisplatin [PMID 21858171, 27392435]; cyclosporin A [PMID 27989131]; dorsomorphin [PMID 27188386]; fenfluramine [PMID 22140631]; fulvestrant [PMID 31601247]; mercury dibromide [PMID 26272509, 27188386]; methylmercury chloride [PMID 23179753, 27188386, 28001369]; pentanal [PMID 26079696]; perfluorooctane-1-sulfonic acid [PMID 36864359]; perfluorooctanoic acid [PMID 37302725]; phenylmercury acetate [PMID 26272509, 27188386]; piroxicam [PMID 21858171].
SLC6A15 is affected by poly(ethylene glycol) [PMID 24888373]; potassium chromate [PMID 22714537]; propanal [PMID 26079696]; ribonucleotide; sarin [PMID 19522546]; silicon dioxide [PMID 25351596, 25895662]; temozolomide [PMID 31758290]; trichostatin A [PMID 24935251]; triclosan [PMID 30510588]; valproic acid [PMID 23179753, 24935251, 25979313, 27188386, 28001369]; vorinostat [PMID 26272509, 27188386]; zearalenone [PMID 36828454].